Monogalactosyldiacylglycerol (1-(9Z)-octadecenoyl,2-(7Z)-hexadecenoyl, 18:1(9Z)/16:1(7Z)) (cpd30371) in ModelSEED biochemistry

Formed in:
- H2O + Digalactosyldiacylglycerol (1-(9Z)-octadecenoyl,2-(7Z)-hexadecenoyl, 18:1(9Z)/16:1(7Z)) <=> Galactose + Monogalactosyldiacylglycerol (1-(9Z)-octadecenoyl,2-(7Z)-hexadecenoyl, 18:1(9Z)/16:1(7Z)) (rxn34899)
- 4 NADPH + O2 + Oxidizedferredoxin + Monogalactosyldiacylglycerol (1-(9Z)-octadecenoyl,2-hexadecanoyl, 18:1(9Z)/16:0) <=> 2 H2O + 4 NADP + Reducedferredoxin + Monogalactosyldiacylglycerol (1-(9Z)-octadecenoyl,2-(7Z)-hexadecenoyl, 18:1(9Z)/16:1(7Z)) (rxn34973)
Consumed in:
- 4 NADPH + O2 + Oxidizedferredoxin + Monogalactosyldiacylglycerol (1-(9Z)-octadecenoyl,2-(7Z)-hexadecenoyl, 18:1(9Z)/16:1(7Z)) <=> 2 H2O + 4 NADP + Reducedferredoxin + Monogalactosyldiacylglycerol (1-(9Z)-octadecenoyl,2-(7Z,10Z)-hexadecadienoyl, 18:1(9Z)/16:2(7Z,10Z)) (rxn34987)
- 4 NADPH + O2 + Oxidizedferredoxin + Monogalactosyldiacylglycerol (1-(9Z)-octadecenoyl,2-(7Z)-hexadecenoyl, 18:1(9Z)/16:1(7Z)) <=> 2 H2O + 4 NADP + Reducedferredoxin + Monogalactosyldiacylglycerol (1-(9Z,12Z)-octadecadienoyl,2-(7Z)-hexadecenoyl, 18:2(9Z,12Z)/16:1(7Z)) (rxn34989)